NID2: pathway-derived functional interactions
Reactome functional interaction network. Organism: Homo sapiens.

NID2 is functionally linked, without direction, to [same complex, shared input] HSPG2, LAMA1, LAMA2, LAMA3, LAMA4, LAMA5, LAMB1, LAMB2, LAMC1, LAMC3.